Organism: Arabidopsis thaliana
Source: AraCyc PMN 17

Reaction steps:
1. (+)-7-epi-jasmonoyl-L-isoleucine + a reduced [NADPH-hemoprotein reductase] + dioxygen => (+)-7-epi-12-hydroxyjasmonoyl-L-isoleucine + an oxidized [NADPH-hemoprotein reductase] + H2O (EC 1.14.14.48)
   enzyme: jasmonoyl-L-amino acid 12-hydroxylase, encoded by AT5G63450, AT3G01900
   enzyme: jasmonoyl-L-amino acid 12-hydroxylase, encoded by CYP94B1 (AT5G63450.1); evidence: PMID 25210037. Note: Three independent reports described the activity of the cytochrome P450 CYP94B3 as jasmonoyl-isoleucine 12-hydroxylase [PMID 21576464, 21849397, 22215670]. In 2014 it has been shown that a second cytochrome P450, encoded by the CYP94B1 gene, catalyzes the same activity [PMID 25210037]. The deduced amino acid sequences of the two genes are 77% identical, and the wound-inducible expression pattern of the two genes is similar. To test the function of this enzyme, the CYP94B1 gene was cloned and expressed in yeast, and the capacity of microsomal fractions to hydroxylate JA-Ile was tested. The recombinant enzyme converted (+)-7-epi-jasmonoyl-L-isoleucine (JA-Ile) to (+)-7-epi-12-hydroxyjasmonoyl-L-isoleucine (12OH-JA-Ile), and to a lesser extent, further to (+)-7-epi-12-hydroxy-12-oxojasmonoyl-L-isoleucine (12COOH-JA-Ile) [PMID 25210037]. In addition, the level of 12OH-JA-Ile in a CYP94B1/CYP94B3 double mutant was reduced to ~3% of WT levels [PMID 25210037]. 12OH-JA-Ile is less effective than JA-Ile in promoting COI1-JAZ interaction, although it still maintains some activity as a receptor ligand. 12COOH-JA-Ile, on the other hand, is completely inactive in promoting COI1-JAZ interaction [PMID 25210037].
   enzyme: jasmonoyl-isoleucine-12-hydroxylase, encoded by CYP94B3 (AT3G48520); evidence: PMID 21516464. Note: CYP94B3 is a jasmonoyl-isoleucine-12-hydroxylase that catalyzes the formation of 12-hydroxyjasmonoyl-isoleucine (12-OH-JA-Ile) from jasmonoyl-isoleucine (JA-Ile). The enzymatic activity of this protein has been demonstrated by heterologous expression in yeast microsomes. Furthermore, a cyp94b3-1 Arabidopsis mutant accumulates elevated levels of JA-Ile and reduced levels of 12-OH-JA-Ile [PMID 21516464]. By reducing the levels of this the biologically active phytohormone, CYP94B3 attenuates the jasmonic acid signaling cascade. Notably, CYP94B3 transcript levels rise in response to wounding suggesting that CYP94B3 might be part of a negative feedback control pathway. In accordance with this model, plants over-expressing CYP94B3 have several phenotypes indicative of reduced jasmonic acid levels, such as reduced pollen viability, aberrant flower and silique development, and increased susceptibility to a generalist insect (Spodoptera exigua) [PMID 21516464]. However, 12-OH-JA-Ile can still promote some binding of COI1 to JAZ repressor proteins, which should activate the JA signaling cascade. These findings indicate that 12-OH-JA-Ile may play a complex role in mediating jasmonate-releated responses [PMID 21516464].
2. (+)-7-epi-12-hydroxyjasmonoyl-L-isoleucine + H2O => cis-tuberonic acid + L-isoleucine (EC 3.5.1.127)
   enzyme: jasmonoyl-L-amino acid hydrolase, encoded by AT1G51780, AT5G56650, AT5G54140
   enzyme: 12-hydroxyjasmonoyl-L-isoleucine hydrolase, encoded by ILL4 (AT1G51760); located in endoplasmic reticulum; evidence: PMID 11923288, 10072397, 9342878, 24052260. Note: A gene family of six members of IAA-amino acid hydrolase has been reported in Arabidopsis. Among them, three have been shown, genetically and/or biochemically, to be physiologically relevant to IAA conjugate hydrolysis. In-vitro assay of purified GST-fusion protein of IAR3 indicates it specifically hydrolyzes IAA-ala. The mutant plant has reduced sensitivity to IAA-ala treatment. Arabidopsis thaliana contains seven genes encoding members of the IAA-amino acid hydrolase family (ILL1, ILL2, ILL3, ILL4, ILL5, AT1G44350, and ilr1). A few have been shown, genetically and/or biochemically, to be physiologically relevant to IAA conjugate hydrolysis [PMID 11923288]. The ILL4 gene (also known IAR3) is expressed most strongly in roots, stems, and flowers. It was initially described as a wound- and jasmonate-induced gene, and named Jasmonate Responsive 3 (JR3) [PMID 9342878]. In vitro assay of purified GST-fusion protein indicated it specifically hydrolyzes (indol-3-yl)acetyl-L-alanine [PMID 10072397]. After a homologue of ILL4 from Nicotiana attenuata (named G-55037) was shown to catalyze the hydrolysis of both (indol-3-yl)acetyl-L-alanine and (+)-7-epi-jasmonoyl-L-isoleucine, the activity of ILL4 against jasmonoyl-animo acid conjugates has been tested. The gene was cloned (without its N-terminal signal peptide) with a His tag and expressed in Escherichia coli, and the recombinant protein was purified. As with the Nicotiana attenuata enzyme, ILL4 was shown to efficiently hydrolyze (+)-7-epi-jasmonoyl-L-isoleucine. In addition, the enzyme was shown to hydrolyze the hydroxylated derivative, (+)-7-epi-12-hydroxyjasmonoyl-L-isoleucine, producing cis-tuberonic acid [PMID 24052260].
   enzyme: indole-3-acetyl-L-alanine hydrolase, encoded by ILL2 (AT5G56660); located in endoplasmic reticulum; evidence: PMID 11923288. Note: A gene family of six members of IAA-amino acid hydrolase has been reported in Arabidopsis. Among them, three have been shown, genetically and/or biochemically, to be physiologically relevant to IAA conjugate hydrolysis. In-vitro assay of purified GST-fusion protein of ILL2 indicates it most efficiently hydrolyzes IAA-ala.
   enzyme: indole-3-acetyl-leu hydrolase, encoded by ilr1 (AT3G02875); located in endoplasmic reticulum; evidence: PMID 7792599, 11923288. Note: A gene family of six members of IAA-amino acid hydrolase has been reported in Arabidopsis. Among them, three have been shown, genetically and/or biochemically, to be physiologically relevant to IAA conjugate hydrolysis. In-vitro assay of purified GST-fusion protein of ILR1 indicates it efficiently hydrolyzes IAA-leu. The mutant plant has reduced sensitivity to IAA-leu treatment.
   enzyme: 12-hydroxyjasmonoyl-L-isoleucine hydrolase, encoded by AT1G44350; evidence: PMID 11923288, 24052260. Note: Arabidopsis thaliana contains seven genes encoding members of the IAA-amino acid hydrolase family (ILL1, ILL2, ILL3, ILL4, ILL5, ILL6, and ILR1). A few have been shown, genetically and/or biochemically, to be physiologically relevant to IAA conjugate hydrolysis [PMID 11923288]. After a homologue of ILL4 from Nicotiana attenuata (named J1H) was shown to catalyze the hydrolysis of both (indol-3-yl)acetyl-L-alanine and (+)-7-epi-jasmonoyl-L-isoleucine, the activity of ILL4 and the related ILL6 against jasmonoyl-animo acid conjugates was tested [PMID 24052260]. The gene was cloned (without its N-terminal signal peptide) with a His tag and expressed in Escherichia coli, and the recombinant protein was purified. As with the Nicotiana attenuata enzyme, ILL6 was shown to efficiently hydrolyze both (indol-3-yl)acetyl-L-alanine and (+)-7-epi-jasmonoyl-L-isoleucine (although less efficiently than ILL4). In addition, the enzyme was shown to hydrolyze the hydroxylated derivative, (+)-7-epi-12-hydroxyjasmonoyl-L-isoleucine, producing cis-tuberonic acid [PMID 24052260].
3. 3'-phosphoadenylyl-sulfate + cis-tuberonic acid => adenosine 3',5'-bisphosphate + cis-12-sulfojasmonate + H+ (EC 2.8.2.39)
   enzyme: hydroxyjasmonate sulfotransferase, encoded by AT5G07000
   enzyme: 12-hydroxyjasmonate sulfotransferase, encoded by AT5G07010; evidence: PMID 12637544, 17995915. Note: ST2A is a a sulfotransferase that specifically acts on 11- and 12-hydroxyjasmonic acid [PMID 12637544]. In vitro, the enzyme binds 12-OHJA more tightly than 11-OHJA, and it has Vmax of 37.5 pkatal/mg of protein for 12-OHJA [PMID 12637544]. JA does not appear to competitively inhibit this enzyme during in vitro assays [PMID 12637544]. The specific stereochemical preferences of this enzyme, e.g. for cis-12-hydroxyjasmonate vs. trans-12-hydroxyjasmonate have not been tested in vitro or in vivo [PMID 12637544]. Although 11-hydroxyjasmonate sulfate has not yet been detected as an endogenous jasmonate in Arabidopsis thaliana, the substrate, an 11-hydroxyjasmonate, has been identified as a naturally occurring compound in this species [PMID 17995915]. The biological relevance of the hydroxyjasmonate sulfates has not been determined, and the activity of of these compounds may differ between plant species. Experiments in tomato suggest that this class of compounds is inactive because, unlike methyl JA, 12-hydroxyjasmonate sulfate does not inhibit germination or root elongation in tomato seedlings [PMID 17995915]. Analyses of ST2A transcript levels in Arabidopsis thaliana indicate that this enzyme may participate in a feedforward loop that promotes hydroxyjasmonate production. 12-OPDA, JA, methyl JA and JA-isoleucine all increase ST2A transcript levels, as does the pathway precursor, 12-hydroxyjasmonate sulfate [PMID 12637544].
4. UDP-α-D-glucose + cis-tuberonic acid => cis-tuberonic acid glucoside + UDP + H+ (EC 2.4.1)
   no enzyme is linked to this step in the database
   follows step 2
5. (+)-7-epi-12-hydroxyjasmonoyl-L-isoleucine + a reduced [NADPH-hemoprotein reductase] + dioxygen => (+)-7-epi-12-oxojasmonoyl-L-isoleucine + an oxidized [NADPH-hemoprotein reductase] + H2O
   no enzyme is linked to this step in the database
   follows step 1
6. (+)-7-epi-12-oxojasmonoyl-L-isoleucine + a reduced [NADPH-hemoprotein reductase] + dioxygen => (+)-7-epi-12-hydroxy-12-oxojasmonoyl-L-isoleucine + H2O + an oxidized [NADPH-hemoprotein reductase] + H+
   no enzyme is linked to this step in the database

Genes (12): CYP94B1, CYP94B2, CYP94B3, ILL5, IAR3, ILL2, ILR1, ILL6, ILL1, ILL3, ST2B, ST2A

Pathway name: jasmonoyl-L-isoleucine inactivation

Identifier: PWY-7859
Pathway class: Inactivation
Linked pathways: (+)-7-epi-jasmonoyl-L-isoleucine -> jasmonoyl-amino acid conjugates biosynthesis I
References: PMID 27459369, 17995915, 21576464, 25210037, 24467969, 12637544

Summary:
Supporting evidence for this pathway in Arabidopsis thaliana col: This pathway is on the list of Accept-If-Predicted Pathways (AIPP) generated for the COMET project, which includes pathways that are present widely throughout the plant kingdom. The AIPP list contains pathways that are automatically accepted if they are predicted for any plant species database. However, AIPP pathways are not automatically imported into databases if they are not predicted by the Pathologic program. Summary from MetaCyc: Jasmonates, including the conjugate jasmonoyl-L-isoleucine (JA-ILe), are an important class of compounds, related to jasmonic acid, found in many, if not all, plant species. These compounds may participate in a number of biological processes including resistance to herbivores and some pathogens, senescence, reproductive development, and protection against ozone [PMID 16807821, 17513307, 19025383]. The hormonal action of jasmonate is controlled by the precise balance between its biosynthesis and inactivation. One of the main inactivation pathways is the oxidation of jasmonoyl-L-isoleucine at the C-12 position. Three successive oxidation steps, catalyzed by cytochromes P450 CYP94B3 and CYP94C1, can convert the compound to (+)-7-epi-12-hydroxyjasmonoyl-L-isoleucine (12-OHJA), (+)-7-epi-12-oxojasmonoyl-L-isoleucine and (+)-7-epi-12-hydroxy-12-oxojasmonoyl-L-isoleucine [PMID 22215670, 26164240]. The biological role of 12-OHJA is ambiguous. It has been shown to induce tuber formation in potatoes. It appears not to effect root growth and germination in tomato [PMID 17995915], although it does prompt distinct sets of transcriptional changes in that plant [PMID 17995915]. 12OH-JA-Ile is less effective than JA-Ile in promoting COI1-JAZ interaction, although it still maintains some activity as a receptor ligand [PMID 21576464]. 12COOH-JA-Ile, on the other hand, is completely inactive in promoting COI1-JAZ interaction [PMID 25210037]. A branching point exists at the level of (+)-7-epi-12-hydroxyjasmonoyl-L-isoleucine due to the action of hydrolases encoded by the ILL4 and ILL6 genes, which liberate the isoleucyl group, generating cis-tuberonic acid, which so far appears to be inactive. cis-tuberonic acid is known to be sulfated into a 12-hydroxyjasmonate sulfate (12-OHJA) [PMID 17995915] and glucosylated into cis-tuberonic acid glucoside [PMID 24467969]. No biological activity has been attributed to the sulfated 12-OHJA derivative. Unlike methyl JA, a 12-hydroxyjasmonate sulfate does not inhibit germination or root elongation in tomato seedlings [PMID 17995915]. Its fate is also not clear, but it is not likely to be a hydrolyzable storage form of hydroxyjasmonate because the Arabidopsis genome is not predicted to encode sulfatases [PMID 12637544].
